# GZF1
Organism: Homo sapiens
Identifier: Q9H116
Protein name: GDNF-inducible zinc finger protein 1

Regulation collected from pathway and interaction resources:
- AR (Androgen receptor) regulates transcription of GZF1 [HTRIdb; PMID 20610535]

Intercellular roles and location: intracellular